Reaction: 5(S),6(S)-epoxy-15(R)-hydroxyeicosatetraenoate + H(+) + H2O = 15-epi-lipoxin B4
Mass and charge balanced.

The same reaction in each source database:
- BiGG: 15-epi-lipoxin B4 = H2O H2O + 5(S),6(S)-epoxy-15(R)-hydroxyeicosatetraenoate
- VMH: Water + 5(S),6(S)-epoxy-15(R)-hydroxyeicosatetraenoate => 15-epi-lipoxin B4

Names: RE1956

Source identifiers: BiGG RE1956C, BiGG RE1956R, BiGG RE1956X, VMH RE1956C, VMH RE1956R, VMH RE1956X
MetaNetX MNXR103588
